G protein complex (GNG2, GNB2L1, RAF1)

Organism: Homo sapiens

Subunits
Receptor of activated protein C kinase 1 (RACK1, UniProt P63244). Scaffolding protein involved in the recruitment, assembly and/or regulation of a variety of signaling molecules. Interacts with a wide variety of proteins and plays a role in many cellular processes. Component of the 40S ribosomal subunit involved in translational repression (PubMed:23636399). Involved in the initiation of the ribosome quality control (RQC), a pathway that takes place when a ribosome has stalled during translation, by promoting ubiquitination of a subset of 40S ribosomal subunits (PubMed:28132843). Binds to and stabilizes activated protein kinase C (PKC), increasing PKC-mediated phosphorylation. May recruit activated PKC to the ribosome, leading to phosphorylation of EIF6. Inhibits the activity of SRC kinases including SRC, LCK and YES1. Inhibits cell growth by prolonging the G0/G1 phase of the cell cycle. Enhances phosphorylation of BMAL1 by PRKCA and inhibits transcriptional activity of the BMAL1-CLOCK heterodimer. Facilitates ligand-independent nuclear translocation of AR following PKC activation, represses AR transactivation activity and is required for phosphorylation of AR by SRC. Modulates IGF1R-dependent integrin signaling and promotes cell spreading and contact with the extracellular matrix. Involved in PKC-dependent translocation of ADAM12 to the cell membrane. Promotes the ubiquitination and proteasome-mediated degradation of proteins such as CLEC1B and HIF1A. Required for VANGL2 membrane localization, inhibits Wnt signaling, and regulates cellular polarization and oriented cell division during gastrulation. Required for PTK2/FAK1 phosphorylation and dephosphorylation. Regulates internalization of the muscarinic receptor CHRM2. Promotes apoptosis by increasing oligomerization of BAX and disrupting the interaction of BAX with the anti-apoptotic factor BCL2L. Inhibits TRPM6 channel activity. Regulates cell surface expression of some GPCRs such as TBXA2R. Plays a role in regulation of FLT1-mediated cell migration. Involved in the transport of ABCB4 from the Golgi to the apical bile canalicular membrane (PubMed:19674157). Promotes migration of breast carcinoma cells by binding to and activating RHOA (PubMed:20499158).
Gγ (GNG2, UniProt P59768). Guanine nucleotide-binding protein G(I)/G(S)/G(O) subunit gamma-2 is a guanine nucleotide-binding proteins (G protein) involved as a modulator or transducer in various transmembrane signaling systems. The beta and gamma chains are required for the GTPase activity, for replacement of GDP by GTP, and for G protein- effector interaction
RAF proto-oncogene serine/threonine-protein kinase (RAF1, UniProt P04049), EC 2.7.11.1. Involved in the transduction of mitogenic signals from the cell membrane to the nucleus. Part of the Ras-dependent signaling pathway from receptors to the nucleus. Protects cells from apoptosis mediated by STK3